Chorismate biosynthesis in Brevibacillus brevis (strain 47 / JCM 6285 / NBRC 100599)

Class: Metabolic intermediate biosynthesis

Sub-pathway: chorismate from D-erythrose 4-phosphate and phosphoenolpyruvate
Step 4 of 7: Shikimate dehydrogenase (NADP(+)), gene aroE (BBR47_19890), UniProt C0ZB07, EC 1.1.1.25
  shikimate + NADP(+) = 3-dehydroshikimate + NADPH + H(+) [RHEA:17737]
  Function: Involved in the biosynthesis of the chorismate, which leads to the biosynthesis of aromatic amino acids. Catalyzes the reversible NADPH linked reduction of 3-dehydroshikimate (DHSA) to yield shikimate (SA).
  Evidence for the pathway: by sequence model
Step 6 of 7: 3-phosphoshikimate 1-carboxyvinyltransferase, gene aroA (BBR47_24810), UniProt C0ZCE9, EC 2.5.1.19
  3-phosphoshikimate + phosphoenolpyruvate => 5-O-(1-carboxyvinyl)-3-phosphoshikimate + phosphate [RHEA:21256]
  Location: Cytoplasm
  Evidence for the pathway: by sequence model
Step 7 of 7: Chorismate synthase, gene aroC (BBR47_24700), UniProt C0ZCD8, EC 4.2.3.5
  5-O-(1-carboxyvinyl)-3-phosphoshikimate = chorismate + phosphate [RHEA:21020]
  Cofactors: FMNH2
  Evidence for the pathway: by sequence model
